Nucleotide Metabolism in an organism that the file does not name
Subsystem of OptFlux repository model iAI549, a genome-scale metabolic model of an organism that the file does not name. It holds 83 reactions and 56 genes.

- AMP + ATP ⇌ 2 ADP in the cytosol. adenylate kinase (EC 2.7.4.3), encoded by 111.
- AMP + GTP ⇌ ADP + GDP in the cytosol. guanylate kinase aMPgTP (EC 2.7.4.8), encoded by 111.
- AMP + ITP ⇌ ADP + IDP in the cytosol. adentylate kinase ITP, encoded by 111.
- ATP → cAMP + Diphosphate in the cytosol. adenylate cyclase (EC 4.6.1.1), encoded by 152.
- Adenosine + ATP → ADP + AMP + H in the cytosol. adenosine kinase (EC 2.7.1.20), encoded by 111.
- ADPribose + H2O → AMP + 2 H + alpha D Ribose 5 phosphate in the cytosol. ADPribose diphosphatase (EC 3.6.1.13), encoded by 99.
- ATP + alpha D Ribose 5 phosphate ⇌ AMP + H + 5 Phospho alpha D ribose 1 diphosphate in the cytosol. phosphoribosylpyrophosphate synthetase (EC 2.7.6.1), encoded by 86.
- Adenine + 5 Phospho alpha D ribose 1 diphosphate → AMP + Diphosphate in the cytosol. adenine phosphoribosyltransferase (EC 2.4.2.7), encoded by 311.
- L Glutamine + H2O + 5 Phospho alpha D ribose 1 diphosphate → L Glutamate + Diphosphate + 5 Phospho beta D ribosylamine in the cytosol. glutamine phosphoribosyldiphosphate amidotransferase (EC 2.4.2.14), encoded by 367.
- 2 ATP + L Glutamine + H2O + Bicarbonate ⇌ 2 ADP + Carbamoyl phosphate + L Glutamate + 2 H + Phosphate in the cytosol. carbamoyl phosphate synthase glutamine hydrolysing (EC 6.3.5.5), encoded by 316 and 317.
- L Aspartate + Carbamoyl phosphate → N Carbamoyl L aspartate + H + Phosphate in the cytosol. aspartate carbamoyltransferase (EC 2.1.3.2), encoded by 314.
- S Dihydroorotate + H2O ⇌ N Carbamoyl L aspartate + H in the cytosol. dihydroorotase (EC 3.5.2.3), encoded by 315.
- ATP + Glycine + 5 Phospho beta D ribosylamine → ADP + N1 5 Phospho D ribosyl glycinamide + H + Phosphate in the cytosol. phosphoribosylglycinamide synthetase (EC 6.3.4.13), encoded by 226.
- 10 Formyltetrahydrofolate + N1 5 Phospho D ribosyl glycinamide ⇌ N2 Formyl N1 5 phospho D ribosyl glycinamide + H + 5 6 7 8 Tetrahydrofolate in the cytosol. phosphoribosylglycinamide formyltransferase (EC 2.1.2.2), encoded by 329 or 179.
- ATP + N2 Formyl N1 5 phospho D ribosyl glycinamide + L Glutamine + H2O → ADP + 2 Formamido N1 5 phospho D ribosyl acetamidine + L Glutamate + 2 H + Phosphate in the cytosol. phosphoribosylformylglycinamidine synthase (EC 6.3.5.3), encoded by 63 and 62.
- ATP + 2 Formamido N1 5 phospho D ribosyl acetamidine → ADP + 5 amino 1 5 phospho D ribosyl imidazole + H + Phosphate in the cytosol. phosphoribosylaminoimidazole synthetase (EC 6.3.3.1), encoded by 368.
- 5 amino 1 5 phospho D ribosyl imidazole + CO2 → 5 amino 1 5 phospho D ribosyl imidazole 4 carboxylate + H in the cytosol. phosphoribosylaminoimidazole carboxylase (EC 4.1.1.21), encoded by 227.
- 5 amino 1 5 phospho D ribosyl imidazole 4 carboxylate + L Aspartate + ATP ⇌ S 2 5 Amino 1 5 phospho D ribosyl imidazole 4 carboxamidosuccinate + ADP + H + Phosphate in the cytosol. phosphoribosylaminoimidazolesuccinocarboxamide synthase (EC 6.3.2.6), encoded by 229.
- S 2 5 Amino 1 5 phospho D ribosyl imidazole 4 carboxamidosuccinate → 5 Amino 1 5 Phospho D ribosyl imidazole 4 carboxamide + Fumarate in the cytosol. adenylosuccinate lyase (EC 4.3.2.2), encoded by 228.
- 10 Formyltetrahydrofolate + 5 Amino 1 5 Phospho D ribosyl imidazole 4 carboxamide ⇌ 5 Formamido 1 5 phospho D ribosyl imidazole 4 carboxamide + 5 6 7 8 Tetrahydrofolate in the cytosol. phosphoribosylaminoimidazolecarboxamide formyltransferase (EC 2.1.2.3), encoded by 369.
- 5 Formamido 1 5 phospho D ribosyl imidazole 4 carboxamide → H2O + IMP in the cytosol. IMP cyclohydrolase (EC 3.5.4.10), encoded by 369.
- L Aspartate + GTP + IMP → N6 1 2 Dicarboxyethyl AMP + GDP + 2 H + Phosphate in the cytosol. adenylosuccinate synthetase (EC 6.3.4.4), encoded by 278.
- N6 1 2 Dicarboxyethyl AMP → AMP + Fumarate in the cytosol. adenylosuccinate lyase (EC 4.3.2.2), encoded by 228.
- H2O + IMP + NAD+ → H + Nicotinamide adenine dinucleotide reduced + Xanthosine 5 phosphate in the cytosol. IMP dehydrogenase (EC 1.1.1.205), encoded by 65.
- ATP + L Glutamine + H2O + Xanthosine 5 phosphate → AMP + L Glutamate + GMP + 2 H + Diphosphate in the cytosol. GMP synthase glutamine hydrolysing (EC 6.3.5.2), encoded by 225.
- GMP + 2 H + Nicotinamide adenine dinucleotide phosphate reduced → IMP + NADP+ + Ammonium in the cytosol. GMP reductase (EC 1.7.1.7), encoded by 65.
- Guanine + 5 Phospho alpha D ribose 1 diphosphate → GMP + Diphosphate in the cytosol. guanine phosphoribosyltransferase (EC 2.4.2.22, 2.4.2.7, 2.4.2.8), encoded by 196 or 209.
- Hypoxanthine + 5 Phospho alpha D ribose 1 diphosphate → IMP + Diphosphate in the cytosol. hypoxanthine phosphoribosyltransferase Hypoxanthine (EC 2.4.2.8), encoded by 196 or 209.
- ATP + H2O + Nicotinate + 5 Phospho alpha D ribose 1 diphosphate → ADP + Nicotinate D ribonucleotide + Phosphate + Diphosphate in the cytosol. nicotinic acid mononucleotide pyrophosphorylase (EC 6.3.4.21), encoded by 370.
- Nicotinate D ribonucleotide + Diphosphate ⇌ H + Nicotinate + 5 Phospho alpha D ribose 1 diphosphate in the cytosol. nicotinate phosphoribosyltransferase (EC 2.4.2.11), encoded by 370.
- Orotidine 5 phosphate + Diphosphate ⇌ Orotate + 5 Phospho alpha D ribose 1 diphosphate in the cytosol. orotate phosphoribosyltransferase (EC 2.4.2.10), encoded by 311.
- S Dihydroorotate + 2 ferredoxin oxidized 24Fe 4S ⇌ 2 ferredoxin reduced 24Fe 4S + 2 H + Orotate in the cytosol. dihydroorotate dehydrogenase (EC 1.3.99.11), encoded by 358 or (318 or 10).
- 5 Phospho alpha D ribose 1 diphosphate + Uracil → Diphosphate + UMP in the cytosol. uracil phosphoribosyltransferase (EC 2.4.2.9), encoded by 313.
- ATP + UMP ⇌ ADP + UDP in the cytosol. UMP kinase (EC 2.7.4.14, 2.7.4.22, 2.7.4.4), encoded by 105.
- ATP + UMP → ADP + UDP in the cytosol. uridylate kinase UMP, encoded by 61.
- alpha D Ribose 5 phosphate + Uracil → H2O + Pseudouridine 5 phosphate in the cytosol. pseudouridylate synthase (EC 4.2.1.70), encoded by (207 or 281 or 112) or 359.
- ATP + CMP ⇌ ADP + CDP in the cytosol. cytidylate kinase CMP (EC 2.7.4.14), encoded by 105.
- ATP + CDP ⇌ ADP + CTP in the cytosol. nucleoside diphosphate kinase ATPCDP (EC 2.7.4.6), encoded by 68.
- CTP + H2O → CMP + H + Diphosphate in the cytosol. Nucleoside triphosphate pyrophosphorylase ctp (EC 3.6.1.65, 3.6.1.8, 3.6.1.9), encoded by 409.
- CTP + Reduced thioredoxin → dCTP + H2O + Oxidized thioredoxin in the cytosol. ribonucleoside triphosphate reductase CTP (EC 1.17.4.2), encoded by 52 or 364.
- ATP + dCDP ⇌ ADP + dCTP in the cytosol. nucleoside diphosphate kinase ATPdCDP (EC 2.7.4.6), encoded by 68.
- dCTP + H2O → dCMP + H + Diphosphate in the cytosol. dCTP diphosphatase (EC 3.6.1.12), encoded by 409.
- ATP + dCMP ⇌ ADP + dCDP in the cytosol. cytidylate kinase dCMP (EC 2.7.4.14), encoded by 105.
- dCMP + H + H2O → dUMP + Ammonium in the cytosol. dCMP deaminase (EC 3.5.4.12), encoded by 76.
- dUMP + FADH2 + 5 10 Methylenetetrahydrofolate → dTMP + FAD + 5 6 7 8 Tetrahydrofolate in the cytosol. Thymidylate synthase FAD, encoded by 381.
- ATP + dTMP ⇌ ADP + dTDP in the cytosol. dTMP kinase (EC 2.7.4.9), encoded by 202.
- ATP + dTDP ⇌ ADP + dTTP in the cytosol. nucleoside diphosphate kinase ATPdTDP (EC 2.7.4.6), encoded by 68.
- dTTP + D Glucose 1 phosphate + H → dTDPglucose + Diphosphate in the cytosol. glucose 1 phosphate thymidylyltransferase (EC 2.7.7.24), encoded by 121 or 122.
- dTTP + H2O → dTMP + H + Diphosphate in the cytosol. Nucleoside triphosphate pyrophosphorylase dttp (EC 3.6.1.19, 3.6.1.9), encoded by 409.
- dUMP + 5 10 Methylenetetrahydrofolate → 7 8 Dihydrofolate + dTMP in the cytosol. thymidylate synthase (EC 2.1.1.45), encoded by 214.
- ATP + dUMP → ADP + dUDP in the cytosol. uridylate kinase dUMP, encoded by 61.
- ATP + dUDP ⇌ ADP + dUTP in the cytosol. nucleoside diphosphate kinase ATPdUDP (EC 2.7.4.6), encoded by 68.
- dUTP + H2O → dUMP + H + Diphosphate in the cytosol. dUTP diphosphatase (EC 3.6.1.23), encoded by 78.
- CDP + Reduced thioredoxin → dCDP + H2O + Oxidized thioredoxin in the cytosol. ribonucleoside diphosphate reductase CDP (EC 1.17.4.1), encoded by 52 or 428 or 151.
- CMP + H + H2O → Ammonium + UMP in the cytosol. dCMP deaminase CMP (EC 3.5.4.12), encoded by 76.
- 10 Formyltetrahydrofolate + H2O → Formate + H + 5 6 7 8 Tetrahydrofolate in the cytosol. formyltetrahydrofolate deformylase (EC 3.5.1.10), encoded by 329.
- dITP + H2O → dIMP + Diphosphate in the cytosol. dITP pyrophosphatase, encoded by 328.
- 5 Methylthioadenosine + Phosphate → 5 Methylthio 5 deoxy D ribose 1 phosphate + Adenine in the cytosol. 5 methylthioadenosine phosphorylase (EC 2.4.2.28), encoded by 117.
- Adenine + H + H2O → Hypoxanthine + Ammonium in the cytosol. adenine deaminase (EC 3.5.4.2), encoded by 208.
- ATP + GDP ⇌ ADP + GTP in the cytosol. nucleoside diphosphate kinase ATPGDP (EC 2.7.4.6), encoded by 68.
- ATP + UDP ⇌ ADP + UTP in the cytosol. nucleoside diphosphate kinase ATPUDP (EC 2.7.4.6), encoded by 68.
- ATP + Ammonium + UTP → ADP + CTP + 2 H + Phosphate in the cytosol. CTP synthase NH3 (EC 6.3.4.2), encoded by 366.
- ATP + L Glutamine + H2O + UTP → ADP + CTP + L Glutamate + 2 H + Phosphate in the cytosol. CTP synthase glutamine (EC 6.3.4.2), encoded by 366.
- H2O + UTP → H + Diphosphate + UMP in the cytosol. Nucleoside triphosphate pyrophosphorylase utp (EC 3.6.1.8, 3.6.1.9), encoded by 409.
- Reduced thioredoxin + UTP → dUTP + H2O + Oxidized thioredoxin in the cytosol. ribonucleoside triphosphate reductase UTP (EC 1.17.4.2), encoded by 52 or 364.
- GTP + H2O → GMP + H + Diphosphate in the cytosol. Nucleoside triphosphate pyrophosphorylase gtp (EC 3.6.1.-, 3.6.1.8, 3.6.1.9), encoded by 409.
- ATP + H2O → AMP + H + Diphosphate in the cytosol. Nucleoside triphosphate pyrophosphorylase atp (EC 3.6.1.8, 3.6.1.9), encoded by 409.
- GTP + H2O → Guanosine + Inorganic triphosphate in the cytosol. Nucleoside triphosphate tripolyhydrolase (EC 3.1.5.1), encoded by 128 or 500.
- AMP + Inorganic triphosphate ⇌ ADP + Diphosphate in the cytosol. adenylate kinase Inorganic triphosphate (EC 2.7.4.3), encoded by 111.
- H + Orotidine 5 phosphate → CO2 + UMP in the cytosol. orotidine 5 phosphate decarboxylase (EC 4.1.1.23), encoded by 6.
- ADP + Reduced thioredoxin → dADP + H2O + Oxidized thioredoxin in the cytosol. ribonucleoside diphosphate reductase ADP (EC 1.17.4.1), encoded by 52 or 428 or 151.
- ATP + dAMP ⇌ ADP + dADP in the cytosol. deoxyadenylate kinase (EC 2.7.4.11), encoded by 111.
- ATP + dADP ⇌ ADP + dATP in the cytosol. nucleoside diphosphate kinase ATPdADP (EC 2.7.4.6), encoded by 68.
- dATP + H2O → dAMP + H + Diphosphate in the cytosol. Nucleoside triphosphate pyrophosphorylase datp (EC 3.6.1.19, 3.6.1.9), encoded by 409.
- GDP + Reduced thioredoxin → dGDP + H2O + Oxidized thioredoxin in the cytosol. ribonucleoside diphosphate reductase GDP (EC 1.17.4.1), encoded by 52 or 428 or 151.
- ATP + dGDP ⇌ ADP + dGTP in the cytosol. nucleoside diphosphate kinase ATPdGDP (EC 2.7.4.6), encoded by 68.
- dGTP + H2O → Deoxyguanosine + Inorganic triphosphate in the cytosol. dGTPase (EC 3.1.5.1), encoded by 128 or 500.
- dGTP + H2O → dGMP + H + Diphosphate in the cytosol. Nucleoside triphosphate pyrophosphorylase dgtp (EC 3.6.1.-, 3.6.1.19, 3.6.1.9), encoded by 409.
- Reduced thioredoxin + UDP → dUDP + H2O + Oxidized thioredoxin in the cytosol. ribonucleoside diphosphate reductase UDP (EC 1.17.4.1), encoded by 52 or 428 or 151.
- ATP + Reduced thioredoxin → dATP + H2O + Oxidized thioredoxin in the cytosol. ribonucleoside triphosphate reductase ATP (EC 1.17.4.2), encoded by 52 or 364.
- GTP + Reduced thioredoxin → dGTP + H2O + Oxidized thioredoxin in the cytosol. ribonucleoside triphosphate reductase GTP (EC 1.17.4.2), encoded by 52 or 364.
- ATP + Thymidine → ADP + dTMP + H in the cytosol. thymidine kinase ATPthymidine (EC 2.7.1.21), encoded by 202.
- H2O + XTP → H + Diphosphate + Xanthosine 5 phosphate in the cytosol. XTP pyrophosphatase, encoded by 328.

Genes: 208, 111, 152, 99, 311, 228, 278, 369, 227, 314, 316, 317, 366, 105, 76, 128, 500, 358, 318, 10, 315, 202, 78, 381, 329, 121, 122, 179, 367, 65, 225, 196, 209, 328, 117, 370, 68, 409, 6, 226, 368, 229, 63, 62, 86, 207, 281, 112, 359, 52, 428, 151, 364, 214, 313, 61